MNXR201284: reaction in the MetaNetX namespace

Reaction: O-phospho-L-serine (MNXM1094062) + H(+) (MNXM1) = CO2 (MNXM13) + phosphoethanolamine (MNXM187)
Mass and charge balanced.

The same reaction in each source database:
- Rhea 69548: O-phospho-L-serine + H(+) = phosphoethanolamine + CO2
